Intracellular demand in Escherichia coli SMS-3-5
Subsystem of iEcSMS35_1347, a genome-scale metabolic model of Escherichia coli SMS-3-5. It holds 7 reactions.

Boundary reactions, cytosol, leaves the system: P-Cresol; 5'-deoxyribose; Aminoacetaldehyde; S-Adenosyl-4-methylthio-2-oxobutanoate; (2R,4S)-2-methyl-2,3,3,4-tetrahydroxytetrahydrofuran; Oxamate.

Boundary reactions, periplasm, leaves the system: 2 3 2'3' Tetrakis beta hydroxymyristoyl D glucosaminyl 1 6 beta D glucosamine 1 4' bisphosphate.